EC 1.17.98.2: bacteriochlorophyllide c C-71-hydroxylase (BRENDA)
Reaction: 2 S-adenosyl-L-methionine + a bacteriochlorophyllide c + H2O = a bacteriochlorophyllide e + 2 5'-deoxyadenosine + 2 L-methionine
Class: Oxidoreductases > Acting on CH or CH2 groups > With other, known, physiological acceptors
Synonyms: 7-methyl bacteriochlorophyllide c oxygenase, bciD

Protein:
- Chlorobaculum limnaeum RK-j-1, Chlorobaculum limnaeum [Mizoguchi 2015, Mizoguchi 2014b]
- bciD (N0DKX5); Chlorobaculum limnaeum [Mizoguchi 2014a, Harada 2013, Mizoguchi 2015]

Natural substrates and products:
- 2 S-adenosyl-L-methionine + a bacteriochlorophyllide c + H2O -> a bacteriochlorophyllide e + 2 5'-deoxyadenosine + 2 L-methionine; Chlorobaculum limnaeum, Chlorobaculum limnaeum RK-j-1 [Mizoguchi 2015, Mizoguchi 2014b]
- S-adenosyl-L-methionine + a 7-(hydroxymethyl)bacteriochlorophyllide c + H2O -> a 7-(dihydroxymethyl)bacteriochlorophyllide c + 5'-deoxyadenosine + L-methionine; Chlorobaculum limnaeum, Chlorobaculum limnaeum RK-j-1 [Mizoguchi 2015, Mizoguchi 2014b]
- S-adenosyl-L-methionine + a bacteriochlorophyllide c + H2O -> a 7-(hydroxymethyl)bacteriochlorophyllide c + 5'-deoxyadenosine + L-methionine; Chlorobaculum limnaeum, Chlorobaculum limnaeum RK-j-1 [Harada 2013, Mizoguchi 2015, Mizoguchi 2014b]

Cofactors:
- S-adenosyl-L-methionine; Chlorobaculum limnaeum [Mizoguchi 2015, Mizoguchi 2014b]

Function:
- malfunction (alteration of photosynthetic pigments in mutants with deletion in both genes - bciD and bchU); Chlorobaculum limnaeum [Mizoguchi 2015]
- physiological function (a mutant lacking BciD exclusively gives bacteriochlorophyll-c, but not bacteriochlorophyll-e. The mutation drastically alters the homolog and epimer composition of the pigment. The methylation at the 82-position in the mutant cells proceeds to create bacteriochlorophyll-c carrying large alkyl substituents at this position. Correspondingly, the content of bacteriochlorophyll-c having the (S)-configuration at the chiral 31-position remarkably increases and accounts for 80.6% of the total bacteriochlorophyll-c. A new bacteriochlorophyll-c bearing the bulky triple 82-methylated neopentyl substituent at the 8-position is produced); Chlorobaculum limnaeum [Mizoguchi 2014a]
- physiological function (bciD mutant cells are green in color, and accumulate bacteriochlorophyll-c homologs bearing the 7-methyl group, compared to C7-formylated bacteriochlorophyll-e homologs in the wild-type. In the mutant, (31S)-8-isobutyl-12-ethyl-bacteriochlorophyll-c is unusually predominant); Chlorobaculum limnaeum [Harada 2013]

Names used:
- 7-methyl bacteriochlorophyllide c oxygenase; Chlorobaculum limnaeum [Mizoguchi 2014a, Harada 2013]
- bciD; Chlorobaculum limnaeum [Mizoguchi 2014a, Harada 2013, Mizoguchi 2015, Mizoguchi 2014b]

References:
[Mizoguchi 2014a] Mizoguchi, T.; Harada, J.; Tsukatani, Y.; Tamiaki, H. Isolation and characterization of a new bacteriochlorophyll-c bearing a neopentyl substituent at the 8-position from the bciD-deletion mutant of the brown-colored green sulfur bacterium Chlorobaculum limnaeum (2014), Photosynth. Res., 121, 3-12.
[Harada 2013] Harada, J.; Mizoguchi, T.; Satoh, S.; Tsukatani, Y.; Yokono, M.; Noguchi, M.; Tanaka, A.; Tamiaki, H.; PLoS ONE 8, e60026 (2013) Specific gene bciD for C7-methyl oxidation in bacteriochlorophyll e biosynthesis of brown-colored green sulfur bacteria
[Mizoguchi 2015] Mizoguchi, T.; Harada, J.; Yamamoto, K.; Tamiaki, H. Inactivation of bciD and bchU genes in the green sulfur bacterium Chlorobaculum limnaeum and alteration of photosynthetic pigments in the resultant mutants (2015), J. Photochem. Photobiol. A, 313, 52-59 .
[Mizoguchi 2014b] Mizoguchi, T.; Harada, J.; Tsukatani, Y.; Tamiaki, H.; Photosyn. Res. 121, 3-12 (2014) Isolation and characterization of a new bacteriochlorophyll-c bearing a neopentyl substituent at the 8-position from the bciD-deletion mutant of the brown-colored green sulfur bacterium Chlorobaculum limnaeum